propaphos
Homo sapiens, Comparative Toxicogenomics Database, MeSH C019540

Interactions in context:
- propaphos binds to and results in increased activity of NR1I2 protein (PMID 21115097)
